L-valine biosynthesis in Saccharolobus islandicus (strain M.16.27) (Sulfolobus islandicus)

Class: Amino-acid biosynthesis

Sub-pathway: L-valine from pyruvate
Step 2 of 4: Ketol-acid reductoisomerase (NADP(+)), gene ilvC (M1627_1671), UniProt C3N6C4, EC 1.1.1.86
  (2R)-2,3-dihydroxy-3-methylbutanoate + NADP(+) = (2S)-2-acetolactate + NADPH + H(+) [RHEA:22068]
  (2R,3R)-2,3-dihydroxy-3-methylpentanoate + NADP(+) = (S)-2-ethyl-2-hydroxy-3-oxobutanoate + NADPH + H(+) [RHEA:13493]
  Cofactors: Mg(2+)
  Function: Involved in the biosynthesis of branched-chain amino acids (BCAA). Catalyzes an alkyl-migration followed by a ketol-acid reduction of (S)-2-acetolactate (S2AL) to yield (R)-2,3-dihydroxy-isovalerate. In the isomerase reaction, S2AL is rearranged via a Mg-dependent methyl migration to produce 3-hydroxy-3-methyl-2-ketobutyrate (HMKB). In the reductase reaction, this 2-ketoacid undergoes a metal-dependent reduction by NADPH to yield (R)-2,3-dihydroxy-isovalerate.
  Evidence for the pathway: by sequence model
Step 3 of 4: Dihydroxy-acid dehydratase, gene ilvD (M1627_2336), UniProt C3N1G8, EC 4.2.1.9
  (2R)-2,3-dihydroxy-3-methylbutanoate => 3-methyl-2-oxobutanoate + H2O [RHEA:24809]
  (2R,3R)-2,3-dihydroxy-3-methylpentanoate => (S)-3-methyl-2-oxopentanoate + H2O [RHEA:27694]
  Cofactors: [2Fe-2S] cluster, Mg(2+)
  Evidence for the pathway: by sequence model
